Candidate Homo sapiens genes, from OCR of the figure and alias matching: FOXM1, MDM2, RICTOR, CXCR4, TFAM, MSH6, MSH2, CDK1, NDRG1, CDC25C, PCNA, CCNB1, SOX2, PLK1, ATM, ATR, STAT3, TTF1, EEF2K, IGFBP5, AXL, NOTCH3, IGFBP2, HES1

Caption: Downstream signaling pathways involved in FOXM1/PLK1 axis. A. Venn diagram showing proteins negatively or positively associated with FOXM1 or PLK1 and proteins shared between FOXM1 and PLK1 on RPPA analysis. B. Linear regression analysis of expression levels of FOXM1 and cell cycle-related protein CDK1 and cyclin B1 (CCNB1) was plotted in 38 DLBCL cell lines, and the Pearson correlation coefficient and P value were determined. C. Model depicting the proposed FOXM1/PLK1 pathway and potential mechanism of action, based on the RPPA data of 38 representative DLBCL cell lines.
Paper: Targetable vulnerability of deregulated FOXM1/PLK1 signaling axis in diffuse large B cell lymphoma. Fang Yu, et al. Am J Cancer Res. 2022;12(10):4666-4679. PMC9641390, F3
Pathway figure: Targetable vulnerability of deregulated FOXM1/PLK1 signaling axis in diffuse large B cell lymphoma
